ZNF418 (Homo sapiens): relations recorded in Comparative Toxicogenomics Database
Gene-to-gene relations here were derived automatically, often by joining two papers through a shared chemical. They need not mean that one gene acts on the other.

ZNF418 has its expression controlled by NOG [PMID 27188386].
ZNF418 is affected by 4,4'-sulfonyldiphenol [PMID 31601247]; CGP 52608 [PMID 28238834]; acrolein [PMID 32699268]; alpha-pinene [PMID 32699268]; benzo[a]pyrene [PMID 27901495]; bisphenol A [PMID 31601247]; cadmium dichloride [PMID 21457566]; dorsomorphin [PMID 27188386]; nickel atom [PMID 24768652]; ozone [PMID 32699268]; perfluorooctane-1-sulfonic acid [PMID 27153767]; sunitinib [PMID 31533062]; valproic acid [PMID 23179753, 25979313, 27188386]; volatile organic compound [PMID 32699268].
ZNF418 is in a complex with RORA.